Organism: Talaromyces funiculosus (Fruitlet core rot fungus) (Penicillium funiculosum)

Member: Endo-1,4-beta-xylanase B, gene xynB, UniProt Q8J0K5, EC 3.2.1.8
  Endohydrolysis of (1->4)-beta-D-xylosidic linkages in xylans. PMID:15450181
  Regulation: Significantly inhibited by the wheat xylanase inhibiting protein I (XIP-I) and the proteinaceous endoxylanase Triticum aestivum xylanase inhibitors I (TAXI-I), but not TAXI-II.
  Location: Secreted
Member: Endo-1,4-beta-xylanase C, gene xynC, UniProt Q9HFH0, EC 3.2.1.8
  Endohydrolysis of (1->4)-beta-D-xylosidic linkages in xylans. PMID:12147340, PMID:17216454
  Regulation: Strongly inhibited by wheat xylanase inhibiting protein I (XIP-I), and by proteinaceous endoxylanase Triticum aestivum xylanase inhibitors I and II (TAXI-I and TAXI-II).
  Location: Secreted
Member: Endo-1,4-beta-xylanase D, gene xynD, UniProt Q5ZNB1, EC 3.2.1.8
  Endohydrolysis of (1->4)-beta-D-xylosidic linkages in xylans. PMID:21466666
  Regulation: Inhibited by wheat xylanase inhibiting protein I (XIP-I).
  Location: Secreted
  Function: Endo-1,4-beta-xylanase involved in the hydrolysis of xylan, a major structural heterogeneous polysaccharide found in plant biomass representing the second most abundant polysaccharide in the biosphere, after cellulose. Shows an endo-mode of action on xylan forming mainly xylobiose and short-chain xylooligosaccharides (XOS).

Pathway: xylan degradation (glycan degradation) in Talaromyces funiculosus (Fruitlet core rot fungus) (Penicillium funiculosum).
